Curated chemical-gene interactions, Comparative Toxicogenomics Database (part 6 of 18)
Organism: Homo sapiens

- MIR200C mRNA affects the reaction [the compound results in increased secretion of IL1B protein] (PMID 35607288)
- MIR217 mRNA inhibits the reaction [the compound results in increased secretion of IL1B protein] (PMID 33283391)
- N-(1,2,3,5,6,7-hexahydro-S-indacen-4-ylcarbamoyl)-4-(2-hydroxy-2-propanyl)-2-furansulfonamide inhibits the reaction [the compound results in increased expression of IL1B protein] (PMID 36066211)
- N-(1,2,3,5,6,7-hexahydro-S-indacen-4-ylcarbamoyl)-4-(2-hydroxy-2-propanyl)-2-furansulfonamide promotes the reaction [swietenine inhibits the reaction [the compound results in increased expression of IL1B protein]] (PMID 36066211)
- [osteum co-treated with Palmitic Acid co-treated with the compound co-treated with INS protein co-treated with TNF protein co-treated with IL1B protein co-treated with TNF protein] affects the expression of PPARG mRNA (PMID 32613381)
- [osteum co-treated with Palmitic Acid co-treated with the compound co-treated with INS protein co-treated with TNF protein co-treated with IL1B protein co-treated with TNF protein] affects the expression of SCD mRNA (PMID 32613381)
- [osteum co-treated with Palmitic Acid co-treated with the compound co-treated with INS protein co-treated with TNF protein co-treated with IL1B protein co-treated with TNF protein] results in decreased expression of PPARA mRNA (PMID 32613381)
- [osteum co-treated with Palmitic Acid co-treated with the compound co-treated with INS protein co-treated with TNF protein co-treated with IL1B protein co-treated with TNF protein] results in increased expression of NFKB1 mRNA (PMID 32613381)
- [osteum co-treated with Palmitic Acid co-treated with the compound co-treated with INS protein co-treated with TNF protein co-treated with IL1B protein co-treated with TNF protein] results in increased expression of PPARD mRNA (PMID 32613381)
- [osteum co-treated with Palmitic Acid co-treated with the compound co-treated with INS protein co-treated with TNF protein co-treated with IL1B protein co-treated with TNF protein] results in increased expression of RELA mRNA (PMID 32613381)
- [Oxygen deficiency co-treated with the compound deficiency] results in increased secretion of IL1B protein (PMID 37127800)
- Phytic Acid inhibits the reaction [the compound results in increased expression of IL1B protein] (PMID 38000455)
- Pioglitazone affects the reaction [[osteum co-treated with Palmitic Acid co-treated with the compound co-treated with INS protein co-treated with TNF protein co-treated with IL1B protein co-treated with TNF protein] affects the expression of SCD mRNA] (PMID 32613381)
- Quercetin inhibits the reaction [the compound results in increased expression of IL1B mRNA] (PMID 19557821)
- Quercetin inhibits the reaction [the compound results in increased expression of IL1B protein] (PMID 19557821, 23647015)
- (R)-2-(3-((benzoxazol-2-yl-d4 (3-(4-methoxyphenoxy-d7)propyl)amino)methyl)phenoxy) butanoic acid affects the reaction [[osteum co-treated with Palmitic Acid co-treated with the compound co-treated with INS protein co-treated with TNF protein co-treated with IL1B protein co-treated with TNF protein] affects the expression of SCD mRNA] (PMID 32613381)
- Resveratrol inhibits the reaction [the compound results in increased expression of IL1B protein] (PMID 39719253)
- Rosiglitazone affects the reaction [[osteum co-treated with Palmitic Acid co-treated with the compound co-treated with INS protein co-treated with TNF protein co-treated with IL1B protein co-treated with TNF protein] affects the expression of SCD mRNA] (PMID 32613381)
- rutecarpine inhibits the reaction [the compound results in increased expression of IL1B mRNA] (PMID 36928891)
- rutecarpine inhibits the reaction [the compound results in increased expression of IL1B protein] (PMID 36928891)
- Rutin inhibits the reaction [the compound results in increased expression of IL1B mRNA] (PMID 19557821)
- Rutin inhibits the reaction [the compound results in increased expression of IL1B protein] (PMID 19557821)
- saroglitazar affects the reaction [[osteum co-treated with Palmitic Acid co-treated with the compound co-treated with INS protein co-treated with TNF protein co-treated with IL1B protein co-treated with TNF protein] affects the expression of SCD mRNA] (PMID 32613381)
- SIRT1 protein promotes the reaction [Resveratrol inhibits the reaction [the compound results in increased expression of IL1B protein]] (PMID 39719253)
- SLC30A7 protein affects the reaction [MIR200C mRNA affects the reaction [the compound results in increased secretion of IL1B protein]] (PMID 35607288)
- SOX6 protein inhibits the reaction [MIR142 inhibits the reaction [the compound results in increased secretion of IL1B protein]] (PMID 38124441)
- swietenine inhibits the reaction [the compound results in increased expression of IL1B protein] (PMID 36066211)
- TAOK1 mRNA alternative form affects the reaction [the compound results in increased secretion of IL1B protein] (PMID 38124441)
- YY1 protein inhibits the reaction [jujuboside A inhibits the reaction [[Fatty Acids, Nonesterified co-treated with the compound] results in increased expression of IL1B protein]] (PMID 39059604)
- Anisomycin inhibits the reaction [rutecarpine inhibits the reaction [the compound results in increased expression of IL6 protein]] (PMID 36928891)
- asiatic acid inhibits the reaction [the compound results in increased secretion of IL6 protein] (PMID 30802477)
- Captopril inhibits the reaction [the compound results in increased expression of IL6 mRNA] (PMID 38115276)
- [Carnosine co-treated with asiatic acid] inhibits the reaction [the compound results in increased secretion of IL6 protein] (PMID 30802477)
- Carnosine inhibits the reaction [the compound results in increased secretion of IL6 protein] (PMID 30802477)
- chromic chloride inhibits the reaction [the compound results in increased secretion of IL6 protein] (PMID 17665966)
- chromic chloride promotes the reaction [Estradiol inhibits the reaction [the compound results in increased secretion of IL6 protein]] (PMID 15528032)
- chromium nicotinic acid complex inhibits the reaction [the compound results in increased secretion of IL6 protein] (PMID 17665966)
- Ditiocarb inhibits the reaction [YY1 protein inhibits the reaction [jujuboside A inhibits the reaction [[Fatty Acids, Nonesterified co-treated with the compound] results in increased expression of IL6 protein]]] (PMID 39059604)
- Estradiol inhibits the reaction [the compound results in increased secretion of IL6 protein] (PMID 15528032)
- [Fatty Acids, Nonesterified co-treated with the compound] results in increased expression of IL6 protein (PMID 39059604)
- Fluorometholone inhibits the reaction [the compound results in increased expression of IL6 mRNA] (PMID 35264022)
- Fluorometholone inhibits the reaction [the compound results in increased secretion of IL6 protein] (PMID 35264022)
- the compound results in increased secretion of and results in increased expression of IL6 protein (PMID 21682256)
- huai qi huang inhibits the reaction [the compound results in increased expression of IL6 mRNA] (PMID 38115276)
- jujuboside A inhibits the reaction [[Fatty Acids, Nonesterified co-treated with the compound] results in increased expression of IL6 protein] (PMID 39059604)
- MIR1231 inhibits the reaction [the compound results in increased expression of IL6 protein] (PMID 38156429)
- MIR142 affects the reaction [TAOK1 mRNA alternative form affects the reaction [the compound results in increased secretion of IL6 protein]] (PMID 38124441)
- MIR142 inhibits the reaction [the compound results in increased secretion of IL6 protein] (PMID 38124441)
- MIR217 mRNA inhibits the reaction [the compound results in increased secretion of IL6 protein] (PMID 33283391)
- N-(oxo-5,6-dihydrophenanthridin-2-yl)-N,N-dimethylacetamide hydrochloride inhibits the reaction [the compound results in increased expression of IL6 mRNA] (PMID 15304054)
- N-(oxo-5,6-dihydrophenanthridin-2-yl)-N,N-dimethylacetamide hydrochloride inhibits the reaction [the compound results in increased secretion of IL6 protein] (PMID 15304054)
- picolinic acid inhibits the reaction [the compound results in increased secretion of IL6 protein] (PMID 17665966)
- Polyphenols inhibits the reaction [the compound results in increased expression of IL6 mRNA] (PMID 21682256)
- Polyphenols inhibits the reaction [the compound results in increased expression of IL6 protein] (PMID 21682256)
- Resveratrol inhibits the reaction [the compound results in increased expression of IL6 mRNA] (PMID 27049278)
- Resveratrol inhibits the reaction [the compound results in increased expression of IL6 protein] (PMID 20578705, 38156429, 39719253)
- rutecarpine inhibits the reaction [the compound results in increased expression of IL6 mRNA] (PMID 36928891)
- rutecarpine inhibits the reaction [the compound results in increased expression of IL6 protein] (PMID 36928891)
- SIRT1 protein promotes the reaction [Resveratrol inhibits the reaction [the compound results in increased expression of IL6 protein]] (PMID 39719253)
- SOX6 protein inhibits the reaction [MIR142 inhibits the reaction [the compound results in increased secretion of IL6 protein]] (PMID 38124441)
- TAOK1 mRNA alternative form affects the reaction [the compound results in increased secretion of IL6 protein] (PMID 38124441)
- YY1 protein inhibits the reaction [jujuboside A inhibits the reaction [[Fatty Acids, Nonesterified co-treated with the compound] results in increased expression of IL6 protein]] (PMID 39059604)
- 15-deoxy-delta(12,14)-prostaglandin J2 inhibits the reaction [Fatty Acids, Nonesterified inhibits the reaction [INS protein results in increased secretion of the compound]] (PMID 14625208)
- 1-Methyl-3-isobutylxanthine promotes the reaction [the compound results in increased secretion of INS protein] (PMID 35457000)
- 3,4-dihydro-5-methyl-1(2H)-isoquinolinone inhibits the reaction [the compound inhibits the reaction [MAFA protein binds to INS promoter]] (PMID 16505238)
- 3,4-dihydro-5-methyl-1(2H)-isoquinolinone inhibits the reaction [the compound results in increased expression of INS mRNA] (PMID 16505238)
- 3,4-dihydro-5-methyl-1(2H)-isoquinolinone inhibits the reaction [the compound results in increased expression of INS protein] (PMID 16505238)
- 3-aminobenzamide inhibits the reaction [the compound inhibits the reaction [MAFA protein binds to INS promoter]] (PMID 16505238)
- 3-aminobenzamide inhibits the reaction [the compound results in increased expression of INS mRNA] (PMID 16505238)
- 3-aminobenzamide inhibits the reaction [the compound results in increased expression of INS protein] (PMID 16505238)
- [6alpha-ethyl-23(S)-methylcholic acid co-treated with the compound] results in increased secretion of INS protein (PMID 23022524)
- 6-chloro-2,3,4,9-tetrahydro-1H-carbazole-1-carboxamide inhibits the reaction [SIRT1 protein inhibits the reaction [Resveratrol promotes the reaction [the compound results in increased secretion of INS protein]]] (PMID 21163946)
- Acetylcysteine inhibits the reaction [the compound results in increased expression of INS protein] (PMID 16505238)
- Acetylcysteine inhibits the reaction [tributyltin promotes the reaction [the compound results in increased secretion of INS protein]] (PMID 28180948)
- alpha-pentyl-3-(2-quinolinylmethoxy)benzenemethanol promotes the reaction [the compound results in increased secretion of INS protein] (PMID 17192482)
- Arachidonic Acid promotes the reaction [the compound results in increased secretion of INS protein] (PMID 17192482)
- arachidonyltrifluoromethane inhibits the reaction [the compound results in increased secretion of INS protein] (PMID 17192482)
- baicalein promotes the reaction [the compound results in increased secretion of INS protein] (PMID 17192482)
- bisphenol A inhibits the reaction [INS protein results in increased uptake of the compound] (PMID 32623698)
- bisphenol A promotes the reaction [the compound results in increased secretion of INS protein] (PMID 35457000)
- Cadmium Chloride promotes the reaction [the compound results in increased secretion of INS protein] (PMID 35457000)
- [Cadmium Chloride results in increased abundance of Cadmium] inhibits the reaction [the compound results in increased secretion of INS protein] (PMID 31555879)
- Chlorpropamide inhibits the reaction [the compound results in decreased secretion of INS protein] (PMID 15642492)
- [chromic chloride results in increased activity of INS protein modified form] which results in increased import of the compound (PMID 17965850)
- Dexamethasone inhibits the reaction [the compound results in increased secretion of INS protein] (PMID 25851902)
- Dexamethasone inhibits the reaction [INS protein results in increased uptake of the compound] (PMID 18328801)
- Diazoxide inhibits the reaction [the compound results in increased secretion of INS protein] (PMID 35457000)
- Dichlorodiphenyl Dichloroethylene promotes the reaction [the compound results in increased secretion of INS protein] (PMID 35563431)
- Diethylhexyl Phthalate affects the reaction [the compound results in increased secretion of INS protein] (PMID 35457000)
- Enalaprilat inhibits the reaction [the compound results in decreased secretion of INS protein] (PMID 16452552)
- Exenatide inhibits the reaction [Tetrachlorodibenzodioxin inhibits the reaction [the compound results in increased secretion of INS protein alternative form]] (PMID 31776611)
- Fatty Acids, Nonesterified inhibits the reaction [INS protein results in increased secretion of the compound] (PMID 14625208)
- Fulvestrant inhibits the reaction [bisphenol A inhibits the reaction [INS protein results in increased uptake of the compound]] (PMID 32623698)
- Fulvestrant inhibits the reaction [tributyltin promotes the reaction [the compound results in increased secretion of INS protein]] (PMID 28180948)
- fumosorinone promotes the reaction [INS protein results in increased uptake of the compound] (PMID 25796170)
- [the compound affects the susceptibility to INS protein] which affects the uptake of the compound (PMID 30914352)
- [the compound co-treated with INS protein] affects the localization of PDX1 protein (PMID 11574405)
- [the compound co-treated with sodium arsenite] results in increased secretion of INS protein (PMID 20100676)
- the compound inhibits the reaction [INS protein results in increased chemical synthesis of Glycogen] (PMID 15864539)
- the compound inhibits the reaction [INS protein results in increased phosphorylation of INSR protein] (PMID 21031461)
- the compound inhibits the reaction [INS protein results in increased secretion of Nitric Oxide] (PMID 20960276)
- [Glyburide co-treated with the compound] results in increased expression of INS protein (PMID 11305519)
- Glyburide inhibits the reaction [the compound results in decreased secretion of INS protein] (PMID 15642492)
- GW8510 promotes the reaction [the compound results in increased secretion of INS protein] (PMID 22242153)
- [INS protein co-treated with the compound] results in decreased chemical synthesis of Nitric Oxide (PMID 28951307)
- [INS protein co-treated with the compound] results in decreased expression of SLC2A3 protein (PMID 28951307)
- [INS protein co-treated with the compound] results in increased expression of SREBF1 mRNA (PMID 19724016)
- INS protein mutant form results in decreased uptake of and results in decreased oxidation of the compound (PMID 3511099)
- INS protein results in increased secretion of the compound (PMID 14625208)
- INS protein results in increased uptake of the compound (PMID 15277403, 18328801, 19531641)
- IRS1 protein polymorphism inhibits the reaction [the compound results in increased secretion of INS protein] (PMID 10430617)
- Kynurenic Acid inhibits the reaction [[INS protein co-treated with the compound] results in decreased chemical synthesis of Nitric Oxide] (PMID 28951307)
- Kynurenic Acid inhibits the reaction [[INS protein co-treated with the compound] results in decreased expression of SLC2A3 protein] (PMID 28951307)
- [Lithocholic Acid co-treated with the compound] results in increased secretion of INS protein (PMID 23022524)
- [manganese chloride results in increased abundance of Manganese] inhibits the reaction [the compound results in increased secretion of INS protein] (PMID 31555879)
- mercaptosteroid 6 inhibits the reaction [the compound results in increased secretion of INS protein] (PMID 25851902)
- Metformin inhibits the reaction [[the compound affects the susceptibility to INS protein] which affects the uptake of the compound] (PMID 30914352)
- Metformin promotes the reaction [the compound results in increased secretion of INS protein] (PMID 15531508)
- methylarsine oxide inhibits the reaction [the compound results in increased secretion of INS protein] (PMID 31555879)
- Methylcholanthrene promotes the reaction [the compound results in increased secretion of INS protein alternative form] (PMID 31776611)
- MIR133A1 affects the reaction [the compound results in decreased chemical synthesis of INS protein] (PMID 20520763)
- N-(2-cyclohexyloxy-4-nitrophenyl)methanesulfonamide promotes the reaction [the compound results in increased secretion of INS protein] (PMID 17192482)
- Niacinamide inhibits the reaction [the compound inhibits the reaction [MAFA protein binds to INS promoter]] (PMID 16505238)
- Niacinamide inhibits the reaction [the compound results in increased expression of INS mRNA] (PMID 16505238)
- Niacinamide inhibits the reaction [the compound results in increased expression of INS protein] (PMID 16505238)
- NKX6-1 protein promotes the reaction [the compound results in increased secretion of INS protein] (PMID 18347054)
- N-(oxo-5,6-dihydrophenanthridin-2-yl)-N,N-dimethylacetamide hydrochloride inhibits the reaction [the compound inhibits the reaction [INS protein results in increased phosphorylation of INSR protein]] (PMID 21031461)
- [Oleanolic Acid co-treated with the compound] results in increased secretion of INS protein (PMID 23022524)
- palmitoyl trifluoromethyl ketone inhibits the reaction [the compound results in increased secretion of INS protein] (PMID 17192482)
- PARP1 protein affects the reaction [the compound inhibits the reaction [INS protein results in increased phosphorylation of INSR protein]] (PMID 21031461)
- perfluorooctane sulfonic acid promotes the reaction [the compound results in increased secretion of INS protein] (PMID 35457000)
- perfluorooctanoic acid inhibits the reaction [the compound results in increased secretion of INS protein] (PMID 35563431)
- Plant Extracts inhibits the reaction [[the compound affects the susceptibility to INS protein] which affects the uptake of the compound] (PMID 30914352)
- PPARG protein affects the reaction [Fulvestrant inhibits the reaction [bisphenol A inhibits the reaction [INS protein results in increased uptake of the compound]]] (PMID 32623698)
- Quercetin inhibits the reaction [the compound results in increased expression of INS protein] (PMID 16505238)
- Resveratrol inhibits the reaction [the compound inhibits the reaction [INS protein results in increased secretion of Nitric Oxide]] (PMID 20960276)
- Resveratrol promotes the reaction [the compound results in increased secretion of INS protein] (PMID 21163946)
- Ro 32-0432 inhibits the reaction [tributyltin promotes the reaction [the compound results in increased secretion of INS protein]] (PMID 28180948)
- Rosiglitazone inhibits the reaction [Fatty Acids, Nonesterified inhibits the reaction [INS protein results in increased secretion of the compound]] (PMID 14625208)
- Rosiglitazone promotes the reaction [INS protein results in increased uptake of the compound] (PMID 15277403, 25796170)
- Saquinavir inhibits the reaction [INS protein results in increased import of the compound] (PMID 11786383)
- [SB 203580 co-treated with INS protein] inhibits the reaction [the compound affects the localization of PDX1 protein] (PMID 11574405)
- SIRT1 protein affects the reaction [Resveratrol inhibits the reaction [the compound inhibits the reaction [INS protein results in increased secretion of Nitric Oxide]]] (PMID 20960276)
- SIRT1 protein inhibits the reaction [Resveratrol promotes the reaction [the compound results in increased secretion of INS protein]] (PMID 21163946)
- SLC30A8 protein promotes the reaction [the compound results in increased secretion of INS protein] (PMID 16984975)
- sodium arsenite inhibits the reaction [the compound results in increased secretion of INS protein] (PMID 20100676, 30562058)
- sodium arsenite inhibits the reaction [INS protein results in increased uptake of the compound] (PMID 29526746)
- [sodium arsenite results in increased abundance of arsenite] inhibits the reaction [the compound results in increased secretion of INS protein] (PMID 31555879)
- SRT1720 inhibits the reaction [[INS protein co-treated with the compound] results in increased expression of SREBF1 mRNA] (PMID 19724016)
- Tetrachlorodibenzodioxin inhibits the reaction [the compound results in increased secretion of INS protein alternative form] (PMID 31776611)
- Thapsigargin inhibits the reaction [the compound results in increased secretion of INS protein alternative form] (PMID 31776611)
- Thioctic Acid inhibits the reaction [the compound results in increased expression of INS protein] (PMID 16505238)
- TNF protein inhibits the reaction [INS protein results in increased uptake of the compound] (PMID 7956951)
- TPH1 protein affects the reaction [the compound results in increased secretion of INS protein] (PMID 30562058)
- TPH1 protein affects the reaction [sodium arsenite inhibits the reaction [the compound results in increased secretion of INS protein]] (PMID 30562058)
- TPH1 protein affects the reaction [UGT1A6A protein affects the reaction [sodium arsenite inhibits the reaction [the compound results in increased secretion of INS protein]]] (PMID 30562058)
- tributyltin promotes the reaction [the compound results in increased secretion of INS protein] (PMID 28180948)
- triphenyl phosphate promotes the reaction [the compound results in increased secretion of INS protein] (PMID 35563431)
- Troglitazone inhibits the reaction [TNF protein inhibits the reaction [INS protein results in increased uptake of the compound]] (PMID 7956951)
- UCP3 protein promotes the reaction [the compound results in increased secretion of INS protein] (PMID 18167556)
- UGT1A6A protein affects the reaction [sodium arsenite inhibits the reaction [the compound results in increased secretion of INS protein]] (PMID 30562058)
- [Wortmannin co-treated with INS protein] inhibits the reaction [the compound affects the localization of PDX1 protein] (PMID 11574405)
- avobenzone promotes the reaction [[the compound co-treated with Dexamethasone co-treated with 1-Methyl-3-isobutylxanthine co-treated with INS1 protein] results in increased expression of PPARG mRNA] (PMID 32407875)
- bisphenol A inhibits the reaction [INS1 protein results in increased uptake of the compound] (PMID 24349194)
- dioxybenzone promotes the reaction [[the compound co-treated with Dexamethasone co-treated with 1-Methyl-3-isobutylxanthine co-treated with INS1 protein] results in increased expression of PPARG mRNA] (PMID 32407875)
- [the compound co-treated with Dexamethasone co-treated with 1-Methyl-3-isobutylxanthine co-treated with INS1 protein] results in increased expression of PPARG mRNA (PMID 32407875)
- oxybenzone promotes the reaction [[the compound co-treated with Dexamethasone co-treated with 1-Methyl-3-isobutylxanthine co-treated with INS1 protein] results in increased expression of PPARG mRNA] (PMID 32407875)
- pyrazolanthrone inhibits the reaction [bisphenol A inhibits the reaction [INS1 protein results in increased uptake of the compound]] (PMID 24349194)
- Catechin inhibits the reaction [the compound results in decreased expression of INSR protein] (PMID 24262486)
- Catechin inhibits the reaction [the compound results in decreased expression of INSR protein modified form] (PMID 24262486)
- Plant Extracts inhibits the reaction [the compound results in decreased expression of INSR protein] (PMID 24262486)
- Plant Extracts inhibits the reaction [the compound results in decreased expression of INSR protein modified form] (PMID 24262486)
- Catechin inhibits the reaction [the compound results in decreased expression of IRS1 protein] (PMID 24262486)
- Catechin inhibits the reaction [the compound results in decreased expression of IRS1 protein modified form] (PMID 24262486)
- the compound promotes the reaction [PIK3R1 protein binds to IRS1 protein] (PMID 10430617)
- Plant Extracts inhibits the reaction [the compound results in decreased expression of IRS1 protein] (PMID 24262486)
- Plant Extracts inhibits the reaction [the compound results in decreased expression of IRS1 protein modified form] (PMID 24262486)
- Catechin inhibits the reaction [the compound results in decreased expression of IRS2 protein] (PMID 24262486)
- Catechin inhibits the reaction [the compound results in decreased expression of IRS2 protein modified form] (PMID 24262486)
- [the compound co-treated with Cadmium] results in decreased phosphorylation of IRS2 protein (PMID 39191366)
- Plant Extracts inhibits the reaction [the compound results in decreased expression of IRS2 protein] (PMID 24262486)
- Plant Extracts inhibits the reaction [the compound results in decreased expression of IRS2 protein modified form] (PMID 24262486)
- the compound inhibits the reaction [Aspirin inhibits the reaction [Arachidonic Acid results in increased expression of ITGA2B protein]] (PMID 18413191)
- the compound inhibits the reaction [Aspirin inhibits the reaction [Arachidonic Acid results in increased expression of ITGB3 protein]] (PMID 18413191)
- 2-(2-amino-3-methoxyphenyl)-4H-1-benzopyran-4-one inhibits the reaction [the compound results in increased phosphorylation of JUN protein] (PMID 19132243)
- Aspirin inhibits the reaction [the compound results in increased expression of JUN protein] (PMID 16600694)
- Clofibrate inhibits the reaction [the compound results in increased expression of JUN protein] (PMID 16600694)
- Fenofibrate inhibits the reaction [the compound results in increased expression of JUN protein] (PMID 16600694)
- [the compound co-treated with Lipopolysaccharides] results in increased expression of JUN protein (PMID 18180316)
- the compound promotes the reaction [JUN protein binds to MMP9 promoter] (PMID 28478229)
- the compound promotes the reaction [JUN protein binds to S100A12 promoter] (PMID 19833897)
- the compound promotes the reaction [JUN protein binds to S100A8 promoter] (PMID 19833897)
- JUN promotes the reaction [the compound results in increased expression of S100A12 mRNA] (PMID 19833897)
- JUN promotes the reaction [the compound results in increased expression of S100A8 mRNA] (PMID 19833897)
- N-(oxo-5,6-dihydrophenanthridin-2-yl)-N,N-dimethylacetamide hydrochloride inhibits the reaction [the compound promotes the reaction [JUN protein binds to MMP9 promoter]] (PMID 28478229)
- PARP1 protein affects the reaction [the compound promotes the reaction [JUN protein binds to MMP9 promoter]] (PMID 28478229)
- SB 203580 inhibits the reaction [the compound results in increased phosphorylation of JUN protein] (PMID 19132243)
- KCND2 protein results in increased import of the compound (PMID 34418280)
- [[MIR23B mRNA binds to KCND2 3' UTR] which results in decreased expression of KCND2 protein] which results in decreased import of the compound (PMID 34418280, 34418280)
- alpha-Tocopherol inhibits the reaction [the compound results in decreased activity of KCNH2 protein] (PMID 12531891)
- [Deoxyglucose co-treated with the compound deficiency] results in decreased activity of KCNH2 protein (PMID 12531891)
- Deoxyglucose inhibits the reaction [the compound results in decreased activity of KCNH2 protein] (PMID 12531891)
- Deoxyglucose promotes the reaction [the compound deficiency results in decreased activity of KCNH2 protein] (PMID 12531891)
- manganese(III)-tetrakis(4-benzoic acid)porphyrin inhibits the reaction [the compound results in decreased activity of KCNH2 protein] (PMID 12531891)
- Pyruvic Acid inhibits the reaction [[Deoxyglucose co-treated with the compound deficiency] results in decreased activity of KCNH2 protein] (PMID 12531891)
- Sodium Cyanide inhibits the reaction [the compound results in decreased activity of KCNH2 protein] (PMID 12531891)
- the compound results in decreased activity of [KCNMA1 protein binds to KCNMB1 protein] (PMID 21413024)
- NS 1619 inhibits the reaction [the compound results in decreased activity of [KCNMA1 protein binds to KCNMB1 protein]] (PMID 21413024)

Compound: Glucose (MeSH D005947)
